SATTLER_VTE2/WT-3D_UP
Arabidopsis thaliana, PlantGSEA

Increased in vte2 relative to wild-type at 3 days. (Table  S1 PubmedID:17194769)

Collection: Literature

Genes (159):
LTP2, AT1G66920, AT5G57510, AT2G04400, XBAT34, TIN1, AT5G61520, NBR1, AT5G13200, GSTU11, AT3G27400, AIG1, AT3G63380, AT3G15720, AT5G59490, AT2G22880, AT2G21640, AT5G38900, AT2G32210, HSP17.4, WRKY18, GSTF6, PGIP2, EARLI1, AT1G44130,
AT4G12490, EDA39, AT5G65300, JRG21, ATPMEPCRB, AT1G26410, AT4G36010, AT2G43620, PTR3, PDF1.4, WRKY33, YLS9, CYP72A8, AT1G26390, CHI, AT2G01610, AT2G32190, AT1G70810, PAD3, AZI1, AT5G11410, AT1G43910, NAC042, SAG13, YLS5,
HSP101, CYP71A13, FAR1, AT1G26380, PSK5, BAG6, AT1G47400, HSP17.6A, CYP71A12, ENDO2, AtCDC48B, AT2G29500, AT4G12500, Hsp70-2, AT3G25610, AT5G35735, IRT1, GPT2, MYB15, ATERDJ3A, FDH, AT4G37290, UGT73B4, ESE3, AT1G60730,
AT1G65500, AT3G62260, PMAT1, WRKY48, Fes1A, HSP70, TRP1, GSTF3, AT5G50335, PRX52, DREB19, AT1G13340, GSTU25, AT3G18250, AT4G36430, RHL41, SOT16, GSTF5, NAC036, CRK13, GSTU24, PRN, AT5G52750, BHLH101, HSF4,
PMZ, SBT3.5, AT3G51660, AT1G13990, TSA1, AT5G25450, GLIP1, NAC096, MBF1C, TI1, GSTU4, CML41, BGLU25, AT3G02840, SRO5, AT5G44390, WRKY8, AT1G56060, AT5G15870, AT3G23570, MYB51, CRK11, RNS1, SQE6, GAD4,
AT4G39320, AT3G16530, AT2G18690, ORG1, AT5G10695, AT2G25510, TH8, AT1G61360, AT1G71140, CYP82C2, AT1G59860, BCS1, AT3G54150, AT1G57630, HSP90.1, CYP81F2, MPL1, WRKY45, AT2G17740, GSTU10, ZIF1, AT2G40350, AT1G19020, AT1G03820, AT4G22470,
AT4G20000, AT5G53590, PNP-A, WRKY60, AT4G39830, AT4G39670, AT4G02880, HMT-1, AT1G26420
